An enzyme

[Reaction]
ATP + L-glutamate + NH3 = ADP + phosphate + L-glutamine

[Reactions in KEGG]
ATP + L-Glutamate + Ammonia <=> ADP + Orthophosphate + L-Glutamine (R00253)

[Substrates]
ATP; L-glutamate; NH3

[Products]
ADP; phosphate; L-glutamine

[Pathways]
Arginine biosynthesis (map00220)
Alanine, aspartate and glutamate metabolism (map00250)
Glyoxylate and dicarboxylate metabolism (map00630)
Nitrogen metabolism (map00910)
Metabolic pathways (map01100)
Biosynthesis of secondary metabolites (map01110)
Microbial metabolism in diverse environments (map01120)

This enzyme is glutamine synthetase.
EC 6.3.1.2
Class: Ligases > Forming carbon-nitrogen bonds > Acid-D-ammonia (or amine) ligases (amide synthases)
Systematic name: L-glutamate:ammonia ligase (ADP-forming)
Also called: glutamate---ammonia ligase; glutamylhydroxamic synthetase; L-glutamine synthetase; GS

[Comment]
Glutamine synthetase, which catalyses the incorporation of ammonium into glutamate, is a key enzyme of nitrogen metabolism found in all domains of life. Several types have been described, differing in their oligomeric structures and cofactor requirements.

[Orthologs]
glutamine synthetase (glnA, GLUL, K01915): human GLUL; budding yeast GLN1; Arabidopsis GLN1;5, GSR2, GLN1.3, GLN1;4, GS2, GSR_1; E. coli glnA

[History]
EC 6.3.1.2 created 1961, modified 2016

[References]
ELLIOTT WH. Isolation of glutamine synthetase and glutamotransferase from green peas. J Biol Chem 201:661-72 (1953) PMID:13061404
FRY BA. Glutamine synthesis by Micrococcus pyogenes var. aureus. Biochem J 59:579-89 (1955) PMID:14363150
LAJTHA A et al. Manganese-dependent glutamotransferase. J Biol Chem 205:553-64 (1953) PMID:13129232
Meister A. Glutamine synthesis. In: Boyer PD, Lardy H, Myrback K (eds). The Enzymes. 2nd ed. Vol. 6. New York: Academic Press; 1962. p. 443-468.
Woolfolk CA et al. Regulation of glutamine synthetase. I. Purification and properties of glutamine synthetase from Escherichia coli. Arch Biochem Biophys 116:177-92 (1966) PMID:5336023
Kumada Y et al. Evolution of the glutamine synthetase gene, one of the oldest existing and functioning genes. Proc Natl Acad Sci U S A 90:3009-13 (1993) PMID:8096645
Llorca O et al. The three-dimensional structure of an eukaryotic glutamine synthetase: functional implications of its oligomeric structure. J Struct Biol 156:469-79 (2006) PMID:16884924
Martinez-Espinosa RM et al. An octameric prokaryotic glutamine synthetase from the haloarchaeon Haloferax mediterranei. FEMS Microbiol Lett 264:110-6 (2006) PMID:17020556
